Acetylcholine Neurotransmitter Release Cycle
Signed pathway graph from Reactome. Organism: Homo sapiens.

ATP activates or gives rise to (+) ADP; H+
Acetyl-CoA activates or gives rise to (+) O-acetylcholine; CoA
synaptic vesicle activates or gives rise to (+) H+; Acetylcholine Loaded Synaptic Vesicle
CHAT activates or gives rise to (+) CoA
SLC5A7 activates or gives rise to (+) Na+
Choline activates or gives rise to (+) O-acetylcholine; CoA; Choline; Na+
Na+ activates or gives rise to (+) Choline; Na+
H+ activates or gives rise to (+) Acetylcholine Loaded Synaptic Vesicle; ADP; H+
O-acetylcholine is released or formed from Docked acetylcholine loaded Synaptic Vesicle
O-acetylcholine activates or gives rise to (+) H+; Acetylcholine Loaded Synaptic Vesicle
CPLX1 is released or formed from Docked acetylcholine loaded Synaptic Vesicle
Docked acetylcholine loaded Synaptic Vesicle is a complex of RIMS1, UniProt:Q16623-3 STX1A, UniProt:P60880-1 SNAP25, Acetylcholine Loaded Synaptic Vesicle, CPLX1, UniProt:P61764-1 STXBP1
UniProt:Q16572 SLC18A3 is released or formed from Docked acetylcholine loaded Synaptic Vesicle
UniProt:Q16572 SLC18A3 activates or gives rise to (+) Acetylcholine Loaded Synaptic Vesicle
Rab3-RIM complex is a complex of Docked acetylcholine loaded Synaptic Vesicle
UniProt:P61764-1 STXBP1 is released or formed from Docked acetylcholine loaded Synaptic Vesicle
SYT1 is released or formed from Docked acetylcholine loaded Synaptic Vesicle
SNARE complex is a complex of Docked acetylcholine loaded Synaptic Vesicle

Genes (9): CHAT, CPLX1, RIMS1, SLC18A3, SLC5A7, SNAP25, STX1A, STXBP1, SYT1